# Hydroxylation; Oxygenation: reactions of human microbiome metabolites

Source: MiMeDB, the Microbial Metabolites Database

## Reactions (main precursor => main product)
27-Hydroxycholesterol => di-mu-Sulfido-diiron(2+); enzyme: Steroid C26-monooxygenase; found in 2 microbes, among them Mycobacterium tuberculosis; source RHEA
Cholestenone => di-mu-Sulfido-diiron(2+); enzyme: Steroid C26-monooxygenase; found in 2 microbes, among them Mycobacterium tuberculosis; source RHEA
di-mu-Sulfido-diiron(1+) => di-mu-Sulfido-diiron(2+); enzyme: Steroid C26-monooxygenase; found in 3 microbes, among them Mycobacterium tuberculosis; source RHEA
di-mu-Sulfido-diiron(1+) => di-mu-Sulfido-diiron(2+); enzyme: Steroid C26-monooxygenase; found in 3 microbes; source RHEA
Cholestenone => di-mu-Sulfido-diiron(2+); enzyme: Steroid C26-monooxygenase; found in 6 microbes, among them Mycobacterium smegmatis, Mycobacterium bovis, Mycobacterium tuberculosis; source RHEA